Stearoyllipoteichoic acid (n=24), linked, N-acetyl-D-glucosamine (cpd15766) in ModelSEED biochemistry

formula C315H552N24O255P24, charge -24, mass 9492.0

Formed in:
- 24 UDP-N-acetylglucosamine + Stearoyllipoteichoic acid (n=24), linked, unsubstituted <=> 24 UDP + 24 H+ + Stearoyllipoteichoic acid (n=24), linked, N-acetyl-D-glucosamine (rxn10309, EC 2.7.8.-)
Consumed in:
- 0.004866 Palmitoyllipoteichoic acid (n=24), linked, unsubstituted + 0.001122 Myristoyllipoteichoic acid (n=24), linked, unsubstituted + 0.001761 Stearoyllipoteichoic acid (n=24), linked, unsubstituted + 0.003687 Isoheptadecanoyllipoteichoic acid (n=24), linked, unsubstituted + 0.008667 Anteisoheptadecanoyllipoteichoic acid (n=24), linked, unsubstituted + 0.0005365 Isotetradecanoyllipoteichoic acid (n=24), linked, unsubstituted + 0.009356 Isopentadecanoyllipoteichoic acid (n=24), linked, unsubstituted + 0.01585 Anteisopentadecanoyllipoteichoic acid (n=24), linked, unsubstituted + 0.002264 Isohexadecanoyllipoteichoic acid (n=24), linked, unsubstituted + 0.002269 Palmitoyllipoteichoic acid (n=24), linked, glucose substituted + 0.0005201 Myristoyllipoteichoic acid (n=24), linked, glucose substituted + 0.0008257 Stearoyllipoteichoic acid (n=24), linked, glucose substituted + 0.001724 Isoheptadecanoyllipoteichoic acid (n=24), linked, glucose substituted + 0.004053 Anteisoheptadecanoyllipoteichoic acid (n=24), linked, glucose substituted + 0.0002488 Isotetradecanoyllipoteichoic acid (n=24), linked, glucose substituted + 0.00435 Isopentadecanoyllipoteichoic acid (n=24), linked, glucose substituted + 0.00737 Anteisopentadecanoyllipoteichoic acid (n=24), linked, glucose substituted + 0.001056 Isohexadecanoyllipoteichoic acid (n=24), linked, glucose substituted + 0.002032 Palmitoyllipoteichoic acid (n=24), linked, N-acetyl-D-glucosamine + 0.0004655 Myristoyllipoteichoic acid (n=24), linked, N-acetyl-D-glucosamine + 0.0007401 Stearoyllipoteichoic acid (n=24), linked, N-acetyl-D-glucosamine + 0.001545 Isoheptadecanoyllipoteichoic acid (n=24), linked, N-acetyl-D-glucosamine + 0.003631 Anteisoheptadecanoyllipoteichoic acid (n=24), linked, N-acetyl-D-glucosamine + 0.0002227 Isotetradecanoyllipoteichoic acid (n=24), linked, N-acetyl-D-glucosamine + 0.003895 Isopentadecanoyllipoteichoic acid (n=24), linked, N-acetyl-D-glucosamine + 0.006599 Anteisopentadecanoyllipoteichoic acid (n=24), linked, N-acetyl-D-glucosamine + 0.0009457 Isohexadecanoyllipoteichoic acid (n=24), linked, N-acetyl-D-glucosamine + 0.006441 Palmitoyllipoteichoic acid (n=24), linked, D-alanine substituted + 0.00148 Myristoyllipoteichoic acid (n=24), linked, D-alanine substituted + 0.002339 Stearoyllipoteichoic acid (n=24), linked, D-alanine substituted + 0.004889 Isoheptadecanoyllipoteichoic acid (n=24), linked, D-alanine substituted + 0.01149 Anteisoheptadecanoyllipoteichoic acid (n=24), linked, D-alanine substituted + 0.0007078 Isotetradecanoyllipoteichoic acid (n=24), linked, D-alanine substituted + 0.01236 Isopentadecanoyllipoteichoic acid (n=24), linked, D-alanine substituted + 0.02094 Anteisopentadecanoyllipoteichoic acid (n=24), linked, D-alanine substituted + 0.002997 Isohexadecanoyllipoteichoic acid (n=24), linked, D-alanine substituted <=> Lipoteichoic acid content (rxn10200)
- 3.53e-05 Palmitoyllipoteichoic acid (n=24), linked, N-acetyl-D-glucosamine + 3.55e-05 Myristoyllipoteichoic acid (n=24), linked, N-acetyl-D-glucosamine + 3.51e-05 Stearoyllipoteichoic acid (n=24), linked, N-acetyl-D-glucosamine <=> Unbranched, N-acetyl-D-glucosamine lipoteichoic acid (rxn12477)